A mathematical model

Component Environment
  values: pace = 0
Component cell
  values: V = -39.55 mV, i_diff = 0
  d(V)/dtime = -(Ib + IK1 + i_diff / Cm)
Component ib
  values: gb = 1.6e-07 mS
  Eb = -10
  Ib = gb / Cm * (V - Eb)
Component ik1
  values: F = 96487 C per mol, GKir = 4.2e-07 mS, K_e = 5.4, R = 8314 mJ per mol per K, aKir = 0.91, bKir = 1.09
  EK = -79.362
  IK1 = GKir / Cm * sqrt(K_e) * (V - EK) / (aKir + exp(bKir * (V - EK) * F / (R * T)))
  T = 275 + 22
Component mac
  values: Cm = 1.832e-05 uF

This is Novel insights into the electrophysiology of murine cardiac macrophages: relevance of voltage-gated potassium channels (CellML model, repository Biosimulant/models).



ABSTRACT: Macrophages (MΦ), known for immunological roles such as phagocytosis and antigen presentation, have been found to electrotonically couple to cardiomyocytes (CM) of the atrio-ventricular node via Cx43, affecting cardiac conduction in isolated mouse hearts. Here, we characterise passive and active electrophysiological properties of murine cardiac resident MΦ, and model their potential electrophysiological relevance for CM. We combined classic electrophysiological approaches with 3D florescence imaging, RNA-sequencing, pharmacological interventions and computer simulations. We used Cx3cr1eYFP/+ mice wherein cardiac MΦ were fluorescently labelled. FACS-purified fluorescent MΦ from mouse hearts were studied by whole-cell patch-clamp. MΦ electrophysiological properties include: membrane resistance 2.2±0.1 GΩ (all data mean±SEM), capacitance 18.3±0.1 pF, resting membrane potential -39.6±0.3 mV, and several voltage-activated, outward or inwardly-rectifying potassium currents. Using ion channel blockers (barium, TEA, 4-AP, margatoxin, XEN-D0103, DIDS), flow cytometry, immuno-staining and RNA-sequencing, we identified Kv1.3, Kv1.5 and Kir2.1 as channels contributing to observed ion currents. MΦ displayed four patterns for outward and two for inward-rectifier potassium currents. Additionally, MΦ showed surface expression of Cx43, a prerequisite for homo- and/or heterotypic electrotonic coupling. Experimental results fed into development of an original computational model to describe cardiac MΦ electrophysiology. Computer simulations to quantitatively assess plausible effects of MΦ on electrotonically coupled CM showed that MΦ can depolarise resting CM, shorten early and prolong late action potential duration, with effects depending on coupling strength and individual MΦ electrophysiological properties, in particular resting membrane potential and presence/absence of Kir2.1. Our results provide a first electrophysiological characterisation of cardiac resident MΦ, and a computational model to quantitatively explore their relevance in the heterocellular heart. Future work will be focussed at distinguishing electro-physiological effects of MΦ–CM coupling on both cell types during steady-state and in patho-physiological remodelling, when immune cells change their phenotype, proliferate, and/or invade from external sources.
This exposure contains three murine resident macrophage models (type0-type2) as decribed in the original paper:
Novel insights into the electrophysiology of murine cardiac macrophages: relevance of voltage-gated potassium channels, Ana Simon-Chica, Marbely C Fernández, Eike M Wülfers, Achim Lother, Ingo Hilgendorf, Gunnar Seemann, Ursula Ravens, Peter Kohl, Franziska Schneider-Warme, 2021, Cardiovascular Research.